NorR regulon
Pseudomonas mendocina ymp, RegPrecise 3

Biological process: Nitrosative stress response
Effector: Nitric oxide
Regulator family: Fis
Regulator locus tag: Pmen_3579
Regulog: NorR - Pseudomonadaceae
Regulator type: Transcription factor
Regulation mode: activator (repressor)
Size: 4 genes in 2 operons
Method: comparative genomics reconstruction; positions are relative to the first gene's start codon

Regulated operons:
- hmp-Pmen_3581-nnrS. Sites: AGCGGTCATTTCGACTACT at -201 (score 4.9); CAAAGTCTTTATGACTCAC at -182 (score 4.6); GCGAGTCATTAAGACAACA at -156 (score 4.9). Genes: hmp (Pmen_3580): Flavohemoprotein (Hemoglobin-like protein) (Flavohemoglobin) (Nitric oxide dioxygenase) (EC 1.14.12.17); Pmen_3581: hypothetical protein; nnrS (Pmen_3582): NnrS protein involved in response to NO.
- norR. Sites: TGTTGTCTTAATGACTCGC at -55 (score 4.9); GTGAGTCATAAAGACTTTG at -29 (score 4.6); AGTAGTCGAAATGACCGCT at -10 (score 4.9). Genes: norR (Pmen_3579): anaerobic nitric oxide reductase transcription regulator, Fis family.
